Cadmium-induced Testicular Injury
Cadmium-induced Testicular Injury. Erica R. Siu, et al. Toxicol Appl Pharmacol. ;238(3):240-249. PMC2804910, Figure 4

A schematic drawing illustrating the likely sequence of events in the seminiferous epithelium following Cd treatment (e.g., 3 mg/kg b.w. via i.p.) that leads to BTB disruption and germ cell loss in three phases. In Phase I, Cd ions likely enter Sertoli and/or germ cell via different mechanisms, such as diffusion, Ca+2 channels or using a Cd+2/Zn+2 transporter (Step 1). Although the Cd transporter, ZIP8, is present in Sertoli cells in the mouse, it is not known if it is present in all rodents and/or mammals, as well as in germ cells. Once inside the Sertoli and/or germ cell, Cd induces the synthesis and release of cytokines (e.g., TGFβ-3), which, by interacting with their respective receptors, activates the stress activated p38 MAPK signaling pathway (Step 2) that can selectively disrupt the BTB. At the same time, possibly also mediated by the p38 MAPK, the production of proteases (e.g., cathepsin L) is also induced (Step 3). In Phase II, the BTB is disrupted via degradation of the integral membrane proteins (via the effects of proteases) and/or an acceleration of clathrin-mediated endocytosis of tight junction (e.g., occludin) and basal ES proteins (e.g., N-cadherin). The net results of all this contribute to the disruption of the BTB and Sertoli-germ cell junctions that lead to germ cell loss (Step 4). In Phase III, in order to limit unwanted proteolysis and avoid the dissolution of the entire seminiferous epithelium in the testis, there is an activation of c-JNK signaling pathway, which, in turn, stimulates the production of protease inhibitors (e.g., α2-macroglobulin) to initiate recovery of the seminiferous epithelium (Step 5). This cascade of events depicted herein is based on recent findings in the field as detailed in the text.
